MNXR123361: reaction in the MetaNetX namespace

Reaction: (S)-1-pyrroline-5-carboxylate + 2 e(-) = L-proline
Not balanced or not checked.
Compounds:
- (S)-1-pyrroline-5-carboxylate (MNXM1105060; chebi:17388), C5H6NO2, charge -1, SMILES O=C([O-])[C@@H]1CCC=N1
- e(-) (MNXM861; chebi:10545)
- L-proline (MNXM114; chebi:60039), C5H9NO2, charge 0, SMILES O=C([O-])[C@@H]1CCC[NH2+]1

The same reaction in each source database:
- MetaCyc RXN0-7005: (S)-1-pyrroline-5-carboxylate + 2 E- + 3 H+ => L-proline
- ModelSEED rxn43768: 3 H+ + 1-Pyrroline-5-carboxylate + 2 e- = L-Proline
